One subsystem of OptFlux repository model iVS941, a genome-scale metabolic model of Methanosarcina acetivorans C2A: 4 reactions and 9 genes.
The model file names no subsystems; reactions are grouped by the subsystem or pathway that their identifiers have in BiGG, VMH, KEGG or MetaCyc, so a group may be only a fragment of its pathway.

1. homocitrate synthase
   Acetyl CoA + 2 Oxoglutarate + H2O => CoA + H + 2 Hydroxybutane 1 2 4 tricarboxylate  (cytosol)
   Genes: MA_RS06375 or MA_RS06370 or MA_RS17445 or MA_RS19760 or MA_RS24085

2. ornithine transacetylase, EC 2.3.1.35
   N2 Acetyl L ornithine + L Glutamate <=> N Acetyl L glutamate + Ornithine  (cytosol)
   Genes: argJ

3. phenylacetate CoA ligase hydroxyphenylacetate, EC 6.2.1.-
   4 Hydroxyphenylacetate + ATP + CoA => AMP + 4 Hydroxyphenylacetyl CoA + Diphosphate  (cytosol)
   Genes: MA_RS08960 or MA_RS11640 or MA_RS20100

4. phenylacetate CoA ligase indoleacetate
   ATP + CoA + Indole 3 acetate => AMP + S 2 indol 3 yl acetyl CoA + Diphosphate  (cytosol)
   Genes: MA_RS08960 or MA_RS11640 or MA_RS20100

Genes: MA_RS06375, MA_RS06370, MA_RS17445, MA_RS19760, MA_RS24085, argJ, MA_RS08960, MA_RS11640, MA_RS20100

Subsystem: Amino Acid Metabolism